Curated chemical-gene interactions, Comparative Toxicogenomics Database
Organism: organism not stated

Interactions in context:
- the compound binds to and results in increased activity of ADORA1 protein (PMID 10401785, 10746648, 11292391)

Compound: N(6)-cyclopentyladenosine (MeSH C048599)
